Steroid metabolism
Organism: Homo sapiens
Source: UniProt keyword, keyword

Members (103):
1. ABCA1, AKR1C2, AKR1D1, APOA1, APOB, APOBR, APOE, APOF, APOL1, ARV1, CETP, CH25H, CHST10, CUBN, CYB5R1, CYB5R2, CYB5R3, CYP11A1, CYP11B2, CYP1A2, CYP1B1, CYP27A1, CYP2C8, CYP2C9, CYP2D6, CYP39A1, CYP3A4, CYP3A5, CYP46A1, CYP51A1, CYP7A1, CYP7B1, DHCR24, DHCR7, DHRS11, DHRS9, DISP3, EBP, ERG28, ERLIN1, ERLIN2, FDFT1, FDPS, FDX1, FDXR, GBA1, GBA2, HDLBP, HMGCR, HMGCS1
2. HMGCS2, HSD11B1, HSD11B2, HSD17B10, HSD17B14, HSD17B6, HSD3B1, IDI1, IDI2, INSIG1, INSIG2, LBR, LCAT, LDLR, LDLRAP1, LIMA1, LIPE, MBTPS1, MBTPS2, MSMO1, MVD, MVK, NFE2L1, NPC1, NPC1L1, NPC2, NSDHL, PCSK9, PMVK, PRKAA1, PRKAA2, RDH16, RDH5, SC5D, SCAP, SLC22A24, SOAT1, SOAT2, SREBF1, SREBF2, STS, SULT1A1, SULT1A2, SULT1A3, SULT1A4, SULT2A1, SULT2B1, SULT4A1, TM7SF2, UGT2B15
3. UGT2B17, UGT2B7, VLDLR